Reaction: UDP (MNXM1102128) + delphinidin 3,5-bis-O-beta-D-glucoside (MNXM1371155) + H(+) (MNXM1) = UDP-alpha-D-glucose (MNXM1364019) + delphinidin 3-O-beta-D-glucoside (MNXM1368204)
Mass and charge balanced.

The same reaction in each source database:
- KEGG: Delphinidin 3-O-glucoside + UDP-glucose <=> Delphinidin 3,5-diglucoside + UDP
- MetaCyc: UDP-alpha-D-glucose + delphinidin-3-O-beta-D-glucoside => delphinidin 3,5-di-O-beta-D-glucoside + UDP

Names: UDP-alpha-D-glucose:delphinidin-3-O-beta-D-glucoside 5-O-glucosyltransferase; delphinidin 3-O-glucoside 5-O-glucosyltransferase; anthocyanidin 3-O-glucoside 5-O-glucosyltransferase
EC numbers: 2.4.1.298 (anthocyanidin 3-O-glucoside 5-O-glucosyltransferase)
Source identifiers: KEGG R07911, MetaCyc RXN-8228
MetaNetX MNXR198249
